Regulon: UxuR2 regulon
Organism: Polaromonas naphthalenivorans CJ2
Source: RegPrecise 3
Regulator type: Transcription factor
Size: 9 genes in 2 operons
Method: comparative genomics reconstruction; positions are relative to the first gene's start codon
Biological process: Glucuronate utilization; Galacturonate utilization
Regulator family: GntR/Others
Regulator locus tag: Pnap_2075
Regulog: UxuR2 - Comamonadaceae

Regulated operons:
- uxuR2-2. Sites: TATTTGGTAAGGCCAATTT at -188 (score 5.1); AGATTGGCCTTACCGTATA at -156 (score 3.9); CTTTCGGTCAGGCCAATGT at -15 (score 4.3); AATGTGGCCTGACCAAATA at -1 (score 4.9). Genes: uxuR2-2 (Pnap_2075): Predicted transcriptional regulator for glucuronate/galacturonate utilization, GntR family.
- Pnap_2074-Pnap_2073-Pnap_2072-Pnap_2071-Pnap_2070-mtlD2-uxaA-Pnap_1486. Sites: TATTTGGTCAGGCCACATT at -262 (score 4.9); ACATTGGCCTGACCGAAAG at -248 (score 4.3); TATACGGTAAGGCCAATCT at -107 (score 3.9); AAATTGGCCTTACCAAATA at -75 (score 5.1). Genes: Pnap_2074: polar amino acid ABC transporter, inner membrane subunit; Pnap_2073: polar amino acid ABC transporter, inner membrane subunit; Pnap_2072: ABC transporter related; Pnap_2071: extracellular solute-binding protein, family 3; Pnap_2070: Alcohol dehydrogenase GroES domain protein; mtlD2 (Pnap_2069): Mannitol dehydrogenase, C-terminal domain; uxaA (Pnap_2068): Altronate dehydratase; Pnap_1486 (Pnap_2067): 2-dehydro-3-deoxygluconate kinase (EC 2.7.1.45).
